SETD7 (Homo sapiens): relations recorded in Recon X
These relations were computed from reaction records, so a cited paper may support only one of the underlying steps.

SETD7 catalyses a step that follows the step catalysed by DOT1L [PMID 14765126]; EHMT1 [PMID 14765126]; EHMT2 [PMID 14765126]; KMT5A [PMID 14765126]; SETDB1 [PMID 14765126]; SETDB2 [PMID 14765126]; SUV39H1 [PMID 14765126]; SUV39H2 [PMID 14765126].
SETD7 catalyses a step that precedes the step catalysed by DOT1L [PMID 14765126]; EHMT1 [PMID 14765126]; EHMT2 [PMID 14765126]; KMT5A [PMID 14765126]; SETDB1 [PMID 14765126]; SETDB2 [PMID 14765126]; SUV39H1 [PMID 14765126]; SUV39H2 [PMID 14765126].
SETD7 controls consumption of Peptidyl-L-lysine [PMID 14765126]; Protein N6,N6-dimethyl-L-lysine [PMID 14765126]; S-adenosyl-L-methionine [PMID 14765126].
SETD7 controls production of Protein N6,N6,N6-trimethyl-L-lysine [PMID 14765126]; Protein N6,N6-dimethyl-L-lysine [PMID 14765126]; S-adenosyl-L-homocysteine [PMID 14765126].